Organism: Pseudomonas syringae pv. tomato str. DC3000
Source: RegPrecise 3
Regulator type: RNA regulatory element
Size: 2 genes in 2 operons
Method: comparative genomics reconstruction; positions are relative to the first gene's start codon

Regulated operons:
- COG2119. Element: CCGCTCCGTCCTAGG... at -208 (score 43.6). Genes: COG2119 (PSPTO1145): Probable transmembrane protein.
- COG1971. Element: CGGCCCTTGTTGGGG... at -176 (score 55.9). Genes: COG1971 (PSPTO3755): Integral membrane protein.

Regulon: yybP-ykoY regulon
Regulator family: RF00080
Regulog: yybP-ykoY - Pseudomonadaceae
